Biotin biosynthesis in Erwinia tasmaniensis (strain DSM 17950 / CFBP 7177 / CIP 109463 / NCPPB 4357 / Et1/99)

Class: Cofactor biosynthesis

Member: 8-amino-7-oxononanoate synthase, gene bioF (ETA_22650), UniProt B2VBT8, EC 2.3.1.47
  6-carboxyhexanoyl-[ACP] + L-alanine + H(+) = (8S)-8-amino-7-oxononanoate + holo-[ACP] + CO2 [RHEA:42288]
  Cofactors: pyridoxal 5'-phosphate
  Evidence for the pathway: by sequence model

Sub-pathway: biotin from 7,8-diaminononanoate
Step 2 of 2: Biotin synthase, gene bioB (ETA_22660), UniProt B2VBT9, EC 2.8.1.6
  (4R,5S)-dethiobiotin + (sulfur carrier)-SH + 2 reduced [2Fe-2S]-[ferredoxin] + 2 S-adenosyl-L-methionine = (sulfur carrier)-H + biotin + 2 5'-deoxyadenosine + 2 L-methionine + 2 oxidized [2Fe-2S]-[ferredoxin] [RHEA:22060]
  Cofactors: [4Fe-4S] cluster, [2Fe-2S] cluster
  Evidence for the pathway: by sequence model
